Organism: Burkholderia mallei (strain SAVP1)

Sub-pathway: L-tryptophan from chorismate
Step 2 of 5: Anthranilate phosphoribosyltransferase, gene trpD (BMASAVP1_0646), UniProt A1UW99, EC 2.4.2.18
  N-(5-phospho-beta-D-ribosyl)anthranilate + diphosphate = 5-phospho-alpha-D-ribose 1-diphosphate + anthranilate [RHEA:11768]
  Cofactors: Mg(2+)
  Function: Catalyzes the transfer of the phosphoribosyl group of 5-phosphorylribose-1-pyrophosphate (PRPP) to anthranilate to yield N-(5'-phosphoribosyl)-anthranilate (PRA).
  Evidence for the pathway: by sequence model
Step 4 of 5: Indole-3-glycerol phosphate synthase, gene trpC (BMASAVP1_0647), UniProt A1UWA0, EC 4.1.1.48
  1-(2-carboxyphenylamino)-1-deoxy-D-ribulose 5-phosphate + H(+) = (1S,2R)-1-C-(indol-3-yl)glycerol 3-phosphate + CO2 + H2O [RHEA:23476]
  Evidence for the pathway: by sequence model
Step 5 of 5: Tryptophan synthase alpha chain, gene trpA (BMASAVP1_1651), UniProt A1UZ42, EC 4.2.1.20
  (1S,2R)-1-C-(indol-3-yl)glycerol 3-phosphate + L-serine = D-glyceraldehyde 3-phosphate + L-tryptophan + H2O [RHEA:10532]
  Evidence for the pathway: by sequence model

Pathway: L-tryptophan biosynthesis (amino-acid biosynthesis) in Burkholderia mallei (strain SAVP1).
